LAP3: innate immunity interactions
Curated in InnateDB. Organism: Homo sapiens.

- APP interacts with LAP3 (physical association). protein array, PMID 21832049
- ISG15 interacts with LAP3 (physical association). affinity chromatography technology, PMID 16009940; unspecified method, epithelial cell, cervical cancer cell line, PMID 16009940